TADA1 (transcriptional adaptor 1)
Signalling relations curated in SPIKE. Organism: Homo sapiens.

- Member of: TFTC (complex); STAGA (complex)